Organism: Homo sapiens

Regulation collected from pathway and interaction resources:
MYC (Myc proto-oncogene protein) inhibits [this gene product] [SPIKE; PMID 17093053]
AR (Androgen receptor) regulates transcription of [this gene product] [HTRIdb; PMID 20610535]
E2F4 (Transcription factor E2F4) regulates transcription of [this gene product] [HTRIdb; PMID 17531812]
Binding partners, no direction known: CEP164 [IntAct, Lit-BM-17; PMID 22863007]; CHGB [HPRD, SPIKE; PMID 16169070]; FHL2 [HuRI, IntAct; PMID 25416956, 31515488, 32296183]; PLEKHA5 [SPIKE; PMID 20936779]; TRIML2 [HINT, IntAct; PMID 33961781, 32296183]

Intercellular roles and location: intracellular

Target: CCDC92
Identifier: Q53HC0
Protein name: Coiled-coil domain-containing protein 92